Organism: Homo sapiens

Regulation collected from pathway and interaction resources:
- AR (Androgen receptor) regulates transcription of [this gene product] [HTRIdb; PMID 20610535]
- FOXP3 (Forkhead box protein P3) regulates transcription of [this gene product] [HTRIdb; PMID 20554955]

Intercellular roles and location: intracellular

Target: LRRC58
Identifier: Q96CX6
Protein name: Leucine-rich repeat-containing protein 58